Menthones (cpd27502) in ModelSEED biochemistry

formula C10H18O, charge 0, mass 154.0; SMILES CC1CCC(C(C)C)C(=O)C1; InChIKey NFLGAXVYCFJBMK-UHFFFAOYSA-N

Synonyms: (2R,5S)-rel-5-methyl-2-(1-methylethyl)cyclohexanone; a menthone; menthone; rel-(1R,4S)-p-menthan-3-one; rel-(2R,5S)-2-isopropyl-5-methylcyclohexanone; rel-(2R,5S)-5-methyl-2-(propan-2-yl)cyclohexanone; trans-5-methyl-2-(1-methylethyl)cyclohexanone; trans-menthan-3-one

MetaCyc Menthones; ChEBI 36503

Consumed in:
- NADPH + O2 + H+ + Menthones => H2O + NADP + 7-isopropyl-4-methyloxepan-2-ones (rxn25571, EC 1.14.13.105)
- NADPH + O2 + H+ + Menthones => H2O + NADP + 7-Isopropyl-4-methyloxepan-2-one (rxn53808)